PITPNM1 (Homo sapiens): relations recorded in Comparative Toxicogenomics Database
Pathway Commons computed the links between genes from records about chemicals. Many just mean that two genes share a chemical or a treatment in the cited papers.

PITPNM1 has its expression controlled by INS [PMID 28628672].
PITPNM1 has its state changed by AQP7 [PMID 11972053, 32406909]; AQP9 [PMID 11972053, 19341753, 32406909]; AS3MT [PMID 28537708, 32406909]; CTSL [PMID 23968587, 32406909]; GSTO1 [PMID 16930657, 32406909]; PNP [PMID 12928150, 19248796, 32406909]; SLCO1B1 [PMID 16479312, 32406909].
PITPNM1 is affected by 2,3,7,8-tetrachlorodibenzodioxine [PMID 20106945, 21632981]; 3-isobutyl-1-methyl-7H-xanthine [PMID 28628672]; CGP 52608 [PMID 28238834]; FR900359 [PMID 37730182]; Selenium [PMID 19244175]; acrolein [PMID 32699268]; aflatoxin B1 [PMID 30157460]; alpha-pinene [PMID 32699268]; aristolochic acid A [PMID 33212167]; arsenite(3-) [PMID 32406909]; benzo[a]pyrene [PMID 17879257, 22228805, 32234424]; bisphenol F [PMID 28628672]; caffeine [PMID 35688186]; cyclosporin A [PMID 25562108]; dexamethasone [PMID 28628672]; doxorubicin [PMID 29803840]; indometacin [PMID 28628672]; ivermectin [PMID 32959892]; ozone [PMID 32699268, 35430440]; paracetamol [PMID 22230336, 33387578]; quercetin [PMID 21632981]; silicon dioxide [PMID 23806026]; sodium arsenite [PMID 30528433]; temozolomide [PMID 31758290]; thapsigargin [PMID 22378314].
PITPNM1 is affected by tunicamycin [PMID 22378314]; valproic acid [PMID 23179753, 23527032, 25979313, 29154799]; volatile organic compound [PMID 32699268].
PITPNM1 is in a complex with G3BP1; RORA.